Kinetic measurements of one enzymatic reaction
Escherichia coli: tRNA-guanine transglycosylase (EC 2.4.2.29), tgt (P0A847). Source: Role of Aspartate 143 in Escherichia coli tRNA-Guanine Transglycosylase: Alteration of Heterocyclic Substrate Specificity (PMID 16401090).
  reverse direction; inhibited by Xanthine
  reverse direction
  values for mutant htTGT(D143S), pH 7.3, 37.0 °C: Km(Guanine) 0.000105 M
  values for mutant htTGT(D143A), pH 7.3, 37.0 °C: Km(Guanine) 1.14e-05 M
  values for mutant htTGT(D143N), pH 7.3, 37.0 °C: Km(Guanine) 2.18e-05 M
Escherichia coli: tRNA-guanine transglycosylase (EC 2.4.2.29), tgt (P0A847), tgt (P0A849), tgt (P0A848). Source: tRNA-guanine transglycosylase from Escherichia coli: gross tRNA structural requirements for recognition (PMID 8494901).
  forward direction; recombinant; pH 7.5, 37 °C; Vmax 1.48e-09 ± 1e-11 M s^-1, Km(tRNA guanine) 9.8e-07 ± 1e-08 M, concentration(tRNA guanine) 2.5e-07 to 2e-05 M, Vmax/Km(tRNA guanine) 0.0015 ± 0.1 s^-1

Reaction: Queuine + tRNA guanine <-> Guanine + tRNA queuine (SABIO-RK)
KEGG Reaction: R03789
MetaNetX Reaction: MNXR148355